DIRAS3: innate immunity interactions
Curated in InnateDB. Organism: Homo sapiens.

- E2F1 interacts with DIRAS3 (physical association; DIRAS3 dna). unspecified method, PMID 16158053; electrophoretic mobility supershift assay, epithelial cell, ovary adenocarcinoma cell line, PMID 16638845; chromatin immunoprecipitation assay, epithelial cell, ovary adenocarcinoma cell line, PMID 16638845
- E2F4 interacts with DIRAS3 (physical association; DIRAS3 dna). unspecified method, PMID 16158053; electrophoretic mobility supershift assay, epithelial cell, ovary adenocarcinoma cell line, PMID 16638845; chromatin immunoprecipitation assay, epithelial cell, ovary adenocarcinoma cell line, PMID 16638845
- E2F5 interacts with DIRAS3 (physical association; DIRAS3 dna). unspecified method, PMID 16158053; electrophoretic mobility supershift assay, epithelial cell, ovary adenocarcinoma cell line, PMID 16638845